TREX1 (three prime repair exonuclease 1)
Signalling relations curated in SPIKE. Organism: Homo sapiens.

- Downstream: TREX1 activates (+) the regulation of ssDNA by SSB, acting on SSB [Wang 2009, PMID 19617005] [Hegde 2010, PMID 20714778]
- Downstream: TREX1 activates (+) ssDNA [Hegde 2010, PMID 20714778] [Wang 2009, PMID 19617005]
- Downstream: TREX1 activates (+) Damage processing [Hegde 2010, PMID 20714778] [Wang 2009, PMID 19617005]
- Interacts with: MSH2 (IP) [PMID 16189514]; IFT20 (Y2H) [PMID 16189514]; MCM7 (IP) [PMID 16189514]; RIBC2 (IP) [PMID 16189514]